Compound: 4-Imidazolone-5-propanoate
KEGG compound C03680
Also called: 4-Imidazolone-5-propionic acid; 4,5-Dihydro-4-oxo-5-imidazolepropanoate

## Properties
- Formula: C6H8N2O3
- Exact mass: 156.0535
- Mol weight: 156.14

## Reactions
- Hydantoin-5-propionate + Hydrogen peroxide <=> 4-Imidazolone-5-propanoate + Oxygen + H2O (R00069, EC 1.17.3.2, 1.14.13.-)
- 4-Imidazolone-5-propanoate + H2O <=> N-Formimino-L-glutamate (R02288, EC 3.5.2.7)
- 4-Imidazolone-5-propanoate <=> Urocanate + H2O (R02914, EC 4.2.1.49)
- 4-Imidazolone-5-propanoate + H2O <=> Formylisoglutamine (R04282)
- 4-Imidazolone-5-propanoate + H2O <=> 4-Oxoglutaramate + Formate + Ammonia (R04283)

## Pathways
- Histidine metabolism (map00340)
- Metabolic pathways (map01100)

## Modules
- Histidine degradation, histidine => N-formiminoglutamate => glutamate (M00045)

## Cross-references
- PubChem: 6455
- NIKKAJI: J38.565D
